Estriol
Pimephales promelas, Comparative Toxicogenomics Database, MeSH D004964

Estriol binds to protein:
- ER (PMID 16398133)

Estriol results in increased activity of protein:
- ESR1 (PMID 22000336)
